Pathway: biotin biosynthesis
Organism: Salmonella dublin (strain CT_02021853)

Class: Cofactor biosynthesis

Member: 8-amino-7-oxononanoate synthase, gene bioF (SeD_A0890), UniProt B5FP62, EC 2.3.1.47
  6-carboxyhexanoyl-[ACP] + L-alanine + H(+) = (8S)-8-amino-7-oxononanoate + holo-[ACP] + CO2 [RHEA:42288]
  Cofactors: pyridoxal 5'-phosphate
  Function: Catalyzes the decarboxylative condensation of pimeloyl-[acyl-carrier protein] and L-alanine to produce 8-amino-7-oxononanoate (AON), [acyl-carrier protein], and carbon dioxide.
  Evidence for the pathway: by sequence model
Member: Pimeloyl-[acyl-carrier protein] methyl ester esterase, gene bioH (SeD_A3879), UniProt B5FJT1, EC 3.1.1.85
  6-carboxyhexanoyl-[ACP] methyl ester + H2O = 6-carboxyhexanoyl-[ACP] + methanol + H(+) [RHEA:42700]
  Location: Cytoplasm
  Function: The physiological role of BioH is to remove the methyl group introduced by BioC when the pimeloyl moiety is complete. It allows to synthesize pimeloyl-ACP via the fatty acid synthetic pathway through the hydrolysis of the ester bonds of pimeloyl-ACP esters.
  Evidence for the pathway: by sequence model

Sub-pathway: biotin from 7,8-diaminononanoate
Step 2 of 2: Biotin synthase, gene bioB (SeD_A0889), UniProt B5FP61, EC 2.8.1.6
  (4R,5S)-dethiobiotin + (sulfur carrier)-SH + 2 reduced [2Fe-2S]-[ferredoxin] + 2 S-adenosyl-L-methionine = (sulfur carrier)-H + biotin + 2 5'-deoxyadenosine + 2 L-methionine + 2 oxidized [2Fe-2S]-[ferredoxin] [RHEA:22060]
  Cofactors: [4Fe-4S] cluster, [2Fe-2S] cluster
  Evidence for the pathway: by sequence model
